Regulation of NFKB pathway by PPAR agonists in CNS diseases
PPAR Regulation of Inflammatory Signaling in CNS Diseases. John J. Bright, et al. PPAR Res. 2008;2008:658520. PMC2490815, F3

Regulation of NF-κB pathway by PPAR agonists in CNS diseases. The activation of microglia, macrophage and dendritic cells through toll-like receptor, CD40 or cytokine associated NF-κB pathway leads to secretion of inflammatory cytokines leading to pathogenesis of CNS diseases. PPAR agonists inhibit NF-κB pathway resulting in inhibition of CNS diseases.

Automatic matches of the figure's words to Homo sapiens gene names (unchecked): LBP, CD14, CD40, TLR4, TLR9, MYD88, TRAF6
